Pathway figure: Interplay of enzymes and transporters in trabectedin-mediated hepatotoxicity
Paper: Disease-Associated Changes in Drug Transporters May Impact the Pharmacokinetics and/or Toxicity of Drugs: A White Paper from the International Transporter Consortium. Raymond Evers, et al. Clin Pharmacol Ther. 2018 Nov;104(5):900-915. PMC6424581, Figure 1
Possible Homo sapiens genes, matched automatically to the figure's text: CASP14, WLS, ABCC3, ABCB1

Caption: Panel A. Trabectedin is metabolized by Cyp3a and both parent and metabolites are substrates for P-gp, Mrp2 and Mrp3. Pretreatment with dexamethasone, a CYP3a inducer, reduced hepatotoxicity, suggesting that CYP3A was protective. Hepatoprotection from trabectedin-mediated cytotoxicity in rat sandwich-cultured hepatocytes by dexamethasone treatment was attributed to enhanced metabolism and biliary excretion due to protein induction of Cyp3a and Mrp2, respectively, although the anti-inflammatory effect of dexamethasone could have contributed to the effect as well (). Panel B. In Mdr1a/1b/Mrp2−/− mice, hepatotoxicity was severe, with liver transaminase levels >100-fold relative to the wild-type treated mice (). This finding suggested that transporters are pivotal in protecting the cell by removing hepatotoxicant(s). Panel C. Only mild hepatotoxicity was observed in Cyp3a/Mdr1a/1b/Mrp2−/− mice, highlighting the importance of Cyp3a-generated metabolites as hepatotoxicants and not trabectedin itself. Loss-of-function of two transporters (e.g., Mrp2 and Mrp3; P-gp and Mrp2) caused severe hepatotoxicity, whereas the loss of one efflux pathway only produced a modest insult ().
